PRRC2A (proline-rich coiled-coil 2A)
Signalling relations curated in SPIKE. Organism: Homo sapiens.

Interacts with: EIF3E (IP) [PMID 14667819, 16713569]; DDX20 (IP) [PMID 14667819, 16713569]; GRB2 (IP) [PMID 14667819, 16713569]; ATXN1 (IP) [PMID 16713569]; RERE (IP) [PMID 16713569]; HNRNPM (IP) [PMID 14667819, 16713569]; UBAP2L (IP) [PMID 14667819, 16713569]; CPSF1 (IP) [PMID 16713569]; QARS1 (IP) [PMID 14667819, 16713569]; PSMA3 (IP) [PMID 14667819, 16713569]; MAN2C1 (IP) [PMID 14667819, 16713569]; C1QBP (IP) [PMID 14667819, 16713569]; HNRNPA1 (IP) [PMID 14667819, 16713569]; ATN1 (IP) [PMID 16713569]; RBFOX1 (Y2H) [PMID 16713569]; GANAB (IP) [PMID 16713569]; MAD2L2 (IP) [PMID 14667819, 16713569]; PRMT2 (IP) [PMID 14667819, 16713569]; IFT88 (IP) [PMID 14667819, 16713569]; P4HA2 (IP) [PMID 14667819, 16713569]; FGA (IP) [PMID 14667819, 16713569]; IMMT (IP) [PMID 14667819, 16713569]; CCR10 (IP) [PMID 14667819, 16713569]; SSR3 (IP) [PMID 14667819, 16713569]